Gluconeogenesis in Legionella pneumophila (strain Corby)

Class: Carbohydrate biosynthesis

Member: Triosephosphate isomerase, gene tpiA (LPC_3078), UniProt A5IHW5, EC 5.3.1.1
  D-glyceraldehyde 3-phosphate = dihydroxyacetone phosphate [RHEA:18585]
  Location: Cytoplasm
  Evidence for the pathway: by sequence model
